pyruvate fermentation to acetate VIII

Organisms with evidence: Saccharomyces cerevisiae
Source: MetaCyc

Steps:
1. pyruvate + H+ => acetaldehyde + CO2 (EC 4.1.1.1; RXN-6161)
   enzyme: pyruvate decarboxylase, gene not recorded (protein pyruvate ferredoxin oxidoreductase α subunit + pyruvate ferredoxin oxidoreductase β subunit + pyruvate ferredoxin oxidoreductase δ subunit + pyruvate ferredoxin oxidoreductase γ subunit)
   enzyme: pyruvate decarboxylase [Saccharomyces cerevisiae], encoded by PDC5 (YLR134W)
   enzyme: pyruvate carboxy-lyase [Saccharomyces cerevisiae], encoded by PDC1 (YLR044C), PDC6 (YGR087C)
   enzyme: pyruvate decarboxylase [Pisum sativum], encoded by PDC1 (P51850)
   enzyme: pyruvate decarboxylase [Zymomonas mobilis], encoded by pdc (ZMO1360); cofactors: Mg2+, thiamine diphosphate
   enzyme: pyruvate decarboxylase, gene not recorded; inhibited by K+ (competitive), potassium chloride (competitive)
   enzyme: pyruvate decarboxylase [Chlamydomonas reinhardtii], encoded by PDC3
   enzyme: pyruvate decarboxylase [Pyrococcus furiosus], encoded by porG, porD, porB, porA
2. acetaldehyde + NADP+ + H2O => acetate + NADPH + 2 H+ (EC 1.2.1.4; RXN0-3962)
   enzyme: acetaldehyde dehydrogenase [Escherichia coli], encoded by aldB (b3588); cofactors: Mg2+; located in cytosol
   enzyme: acetaldehyde:NADP+ oxidoreductase [Saccharomyces cerevisiae], encoded by ALD6 (YPL061W); located in cytosol

Genes (11): PDC5, PDC1, pdc, PDC6, PDC3, porG, porD, porB, porA, aldB, ALD6

Identifier: PWY-5768
Synonyms: pyruvic acid fermentation to acetic acid VIII
Pathway class: Pyruvate Fermentation to Acetate
Linked pathways: pyruvate -> glycolysis; acetate -> acetate conversion to acetyl-CoA
Expected taxonomic range: Fungi
References: PMID 8904337, 13522696, 9392076, 8012582

Summary:
In yeasts, respiratory dissimilation of pyruvate is initiated by its conversion into acetyl-CoA. This can occur in two ways: via a direct reaction catalyzed by the mitochondrial pyruvate dehydrogenase complex, or via an indirect route, involving pyruvate decarboxylase, acetaldehyde dehydrogenase and acetyl-coenzyme A synthetase [PMID 13522696, 8012582]

Pyruvate decarboxylase, of which several forms are available, generates acetaldehyde, which is then converted to acetate by aldehyde dehydrogenase. Although Saccharomyces cerevisiae possess several forms of this enzyme, it is only the constitutive cytosolic form, encoded by ALD6, that is thought to be involved in the production of acetate from which cytosolic acetyl-CoA is synthesized [PMID 9392076].

This proposal is supported by the fact that pyruvate decarboxylase is required for growth on glucose even under nonfermentative conditions, suggesting that the mitochondrial pyruvate dehydrogenase complex cannot function as the sole source of acetyl-CoA during growth of Saccharomyces cerevisiae on glucose [PMID 8904337].
